G3BP1: innate immunity interactions
Curated in InnateDB. Organism: Homo sapiens.

APP physically associates with G3BP1 (physical association). protein array, PMID 21832049
RNF2 (RING1B) physically associates with G3BP1 (physical association). anti bait coimmunoprecipitation, epithelial cell, prostate gland, PMID 24457600
WDR36 physically associates with G3BP1 (physical association). anti tag coimmunoprecipitation, epithelial cell, embryonic kidney cell line, PMID 19615732